# hsa-miR-4537

Organism: Homo sapiens
Source: DIANA-TarBase

Experimentally supported targets (5):
CDKN1A NOB1 PPFIA4 PPP1R10 QRICH1
